Text mining of the figure suggests these Homo sapiens genes: CD4, CD80, CD86, CD28, CD40

Caption: Potential effects of immune checkpoint inhibitor (ICI) treatment on T follicular helper (Tfh) cell responses. (A) Tfh cell differentiation is initiated in the T cell zone of secondary lymphoid organs (SLOs) such as lymph nodes (LNs) by priming of naïve CD4+ T cells through dendritic cells (DCs). This involves presentation of antigenic peptides (eg, derived from drained tumor tissues) on major histocompatibility complex class II (MHC II) and co-stimulation through CD28, which is expressed on T cells. CTLA-4 inhibits CD28-induced proliferation and acts as a break. SLO-resident Tfh cells and tumor-resident Tfh-like cells (as indicated by the different brackets) provide critical help to B cells for antibody responses through T-cell receptor (TCR) recognition of cognate (tumor) antigens presented on MHC II. Tfh and Tfh-like cells deliver co-stimulatory (eg, CD40L) and receive co-inhibitory (eg, PD-1) signals to/from B cells and together with cytokines such as interleukin-21 (IL-21) instruct antibody diversification and affinity maturation. In the context of tumors, IL-21 may also promote the antitumor activity of cytotoxic T cells (CTLs). (B) ICI treatment acts at different stages of the Tfh cell response. Anti-CTLA-4 treatment boosts naïve CD4+ (and CD8+) T cell priming, thus resulting in highly activated and proliferating CD4+ T cells such as Tfh cells (as well as CTLs). Tfh and Tfh-like cells express high levels of PD-1 and blockade of this pathway during ICI treatment may unleash the antibody response, which may also result in the production of autoreactive antibodies. Besides its direct effect on CTLs, PD-1/PD-L1 blockade may also boost IL-21 provision to CTLs by Tfh and Tfh-like cells in LNs and tumor tissues, with the resulting exaggerated CTL response, potentially also driving autoimmune manifestations of immune-related adverse events (irAEs). Created with BioRender.com.
Paper: T follicular helper cells: linking cancer immunotherapy and immune-related adverse events. Dirk Baumjohann, et al. J Immunother Cancer. 2021;9(6):e002588. PMC8194326, F1
Pathway figure: T follicular helper cells: linking cancer immunotherapy and immune-related adverse events
